Receptor: Mpzl1
Organism: Mus musculus
Protein name: Myelin protein zero-like protein 1

Ligands in cell-cell communication lists:
- Mpz (Myelin protein P0): listed by CellChatDB v2, LIANA mouse consensus; MPZ signalling; cell-cell contact; KEGG: mmu04514
- E9QK82: listed by OmniPath ligrecextra
- Mpzl1 (Myelin protein zero-like protein 1): listed by CellChatDB v2; MPZ signalling; cell-cell contact; KEGG: mmu04514